phospholipases
Source: HumanCyc, through Pathway Commons. Organism: Homo sapiens.
Genes (42): OC90, PLA2G10, PLA2G12A, PLA2G1B, PLA2G2A, PLA2G2D, PLA2G2E, PLA2G2F, PLA2G3, PLA2G4A, PLA2G4B, PLA2G4C, PLA2G4D, PLA2G4E, PLA2G4F, PLA2G5, PLA2G6, PLAAT1, PLAAT2, PLAAT3, PLAAT4, PLAAT5, PLB1, PLCB1, PLCB2, PLCB3, PLCB4, PLCD1, PLCD3, PLCD4, PLCE1, PLCG1, PLCG2, PLCH1, PLCH2, PLCZ1, PLD1, PLD2, PLD3, PLD4, PLD6, PNPLA8
Small molecules (11): 1,2-diacyl-sn-glycero-3-phosphocholine(1+); 1,2-diacyl-sn-glycerol; 1,2-diacyl-sn-glycerol 3-phosphate; 1-O-acyl-sn-glycero-3-phosphocholine(1+); 1-phosphatidyl-1D-myo-inositol 4,5-bisphosphate; 1D-myo-inositol 1,4,5-trisphosphate(6-); 2-acyl-sn-glycero-3-phosphocholine(1+); calcium(2+); choline; choline phosphate(1-); fatty acid
These relations were computed from reaction records, so a cited paper may support only one of the underlying steps.

Relations between its molecules:
- calcium(2+) affects PLCB2 [PMID 1644792]; PLCD1 [PMID 9588182]; PLCG2 [PMID 12181444, 12359094].
- Each of OC90, PLA2G10, PLA2G12A, PLA2G2A, PLA2G2D, PLA2G2E, PLA2G2F, PLA2G3, PLA2G4B, PLA2G4C, PLA2G4D, PLA2G4E, PLA2G4F, PLA2G5, PLA2G6 catalyses a step that precedes the step catalysed by PLB1, PNPLA8.
- PLA2G1B catalyses a step that precedes the step catalysed by PLB1, PNPLA8 [PMID 6352085].
- PLA2G4A catalyses a step that precedes the step catalysed by PLB1, PNPLA8 [PMID 2002059].
- PLAAT3 catalyses a step that precedes the step catalysed by PLB1, PNPLA8 [PMID 22825852].
- PLB1 catalyses a step that precedes the step catalysed by PNPLA8.
- PNPLA8 catalyses a step that precedes the step catalysed by PLB1.
- 1,2-diacyl-sn-glycero-3-phosphocholine(1+) is consumed under control of OC90, PLA2G3, PLA2G4B, PLA2G4C, PLA2G4D, PLA2G4E, PLA2G4F, PLA2G6, PLB1, PLD3, PLD4, PLD6, PNPLA8; PLA2G10, PLA2G12A, PLA2G2D, PLA2G2E, PLA2G2F, PLA2G5 [PMID 8300559, 9188469, 9272153, 9886417, 10455175, 10681567 and 2 more]; PLA2G1B [PMID 6352085, 8300559, 9188469, 9272153, 9886417, 10455175 and 3 more]; PLA2G2A [PMID 8300559, 9188469, 9272153, 9417066, 9886417, 10455175 and 3 more]; PLA2G4A [PMID 2002059]; PLAAT1, PLAAT2, PLAAT3, PLAAT4 [PMID 22825852]; PLAAT5 [PMID 19000777]; PLD1 [PMID 8530346, 11481335, 20359546]; PLD2 [PMID 9395408, 9582313].
- 1-phosphatidyl-1D-myo-inositol 4,5-bisphosphate is consumed under control of PLCB1 [PMID 11672421, 11752597, 15219998, 15343367, 17376402]; PLCB2 [PMID 1644792, 11672421, 11752597, 15219998, 15343367, 17376402]; PLCB3, PLCB4 [PMID 1644792, 2167438, 7607669, 7612006, 7633416, 7789993 and 21 more]; PLCD1 [PMID 1644792, 2167438, 7607669, 7612006, 7633416, 7789993 and 17 more]; PLCD3, PLCD4, PLCE1, PLCH1, PLCH2, PLCZ1 [PMID 1644792, 2167438, 7607669, 7612006, 7633416, 7789993 and 16 more]; PLCG1 [PMID 1644792, 2167438, 7486687, 7607669, 7612006, 7633416 and 27 more]; PLCG2 [PMID 1644792, 2167438, 7607669, 7612006, 7633416, 7789993 and 26 more].
- 1,2-diacyl-sn-glycero-3-phosphocholine(1+) is used to produce choline [PMID 8530346, 9395408, 9582313, 11481335]; 1,2-diacyl-sn-glycerol, 1,2-diacyl-sn-glycerol 3-phosphate, 1-O-acyl-sn-glycero-3-phosphocholine(1+), 2-acyl-sn-glycero-3-phosphocholine(1+), choline phosphate(1-), fatty acid.
- 1-phosphatidyl-1D-myo-inositol 4,5-bisphosphate is used to produce 1,2-diacyl-sn-glycerol; 1D-myo-inositol 1,4,5-trisphosphate(6-) [PMID 1644792, 2167438, 7607669, 7612006, 7633416, 7789993 and 17 more].
- Each of OC90, PLA2G4E controls production of 1-O-acyl-sn-glycero-3-phosphocholine(1+), fatty acid.
- Each of PLA2G10, PLA2G12A, PLA2G2D, PLA2G2E, PLA2G2F, PLA2G3, PLA2G5, PLB1 controls production of 1-O-acyl-sn-glycero-3-phosphocholine(1+) [PMID 1618844, 2925608, 7060561, 8300559, 9188469, 10455175 and 9 more]; fatty acid.
- PLA2G1B controls production of 1-O-acyl-sn-glycero-3-phosphocholine(1+) [PMID 1618844, 2925608, 6352085, 7060561, 8300559, 9188469 and 10 more]; fatty acid [PMID 6352085, 14998370].
- PLA2G2A controls production of 1-O-acyl-sn-glycero-3-phosphocholine(1+) [PMID 1618844, 1904318, 2925608, 7060561, 8083230, 8300559 and 24 more]; fatty acid.
- PLA2G4A controls production of 1-O-acyl-sn-glycero-3-phosphocholine(1+) [PMID 1904318, 2002059, 2925608, 3346321, 8083230, 8228618 and 25 more]; fatty acid [PMID 2002059, 9671731, 10359595, 11080672, 12432908, 18641641 and 3 more].
- Each of PLA2G4B, PLA2G4C, PLA2G4D, PLA2G4F, PNPLA8 controls production of 1-O-acyl-sn-glycero-3-phosphocholine(1+) [PMID 1904318, 2925608, 8083230, 9417066, 9705332, 10085124 and 11 more]; fatty acid.
- PLA2G6 controls production of 1-O-acyl-sn-glycero-3-phosphocholine(1+) [PMID 1904318, 2925608, 3346321, 8083230, 8228618, 9417066 and 24 more]; fatty acid [PMID 9671731, 10359595, 11080672, 12432908, 18641641, 19753100 and 2 more].
- Each of PLAAT1, PLAAT2, PLAAT4 controls production of 2-acyl-sn-glycero-3-phosphocholine(1+) [PMID 22825852, 24747663]; fatty acid [PMID 22825852].
- PLAAT3 controls production of 2-acyl-sn-glycero-3-phosphocholine(1+) [PMID 22825852, 24747663]; 1-O-acyl-sn-glycero-3-phosphocholine(1+) [PMID 1904318, 2925608, 8083230, 9417066, 9705332, 10085124 and 12 more]; fatty acid [PMID 22825852].
- PLAAT5 controls production of 2-acyl-sn-glycero-3-phosphocholine(1+) [PMID 19000777, 24747663]; fatty acid [PMID 19000777].
- PLCB1 controls production of 1,2-diacyl-sn-glycerol [PMID 1333955, 1374290, 1376928, 1599430, 1644792, 1705565 and 20 more]; 1D-myo-inositol 1,4,5-trisphosphate(6-) [PMID 1333955, 1374290, 1376928, 1599430, 1644792, 1705565 and 25 more].
- PLCB2 controls production of 1,2-diacyl-sn-glycerol [PMID 1333955, 1374290, 1376928, 1599430, 1644792, 1705565 and 20 more]; 1D-myo-inositol 1,4,5-trisphosphate(6-) [PMID 1333955, 1374290, 1376928, 1599430, 1644792, 1705565 and 24 more].
- PLCB3 controls production of 1,2-diacyl-sn-glycerol [PMID 1333955, 1374290, 1376928, 1599430, 1644792, 1705565 and 20 more]; 1D-myo-inositol 1,4,5-trisphosphate(6-) [PMID 1333955, 1374290, 1376928, 1599430, 1644792, 1705565 and 40 more].
- Each of PLCB4, PLCG1 controls production of 1,2-diacyl-sn-glycerol [PMID 1333955, 1644792, 2550068, 2841328, 7890667, 8407970 and 12 more]; 1D-myo-inositol 1,4,5-trisphosphate(6-) [PMID 1333955, 1644792, 2167438, 2550068, 2841328, 7607669 and 32 more].
- PLCD1 controls production of 1,2-diacyl-sn-glycerol [PMID 1333955, 1644792, 2550068, 2841328, 7890667, 8407970 and 13 more]; 1D-myo-inositol 1,4,5-trisphosphate(6-) [PMID 1333955, 1644792, 2167438, 2550068, 2841328, 7607669 and 29 more].
- Each of PLCD3, PLCE1, PLCH1, PLCH2, PLCZ1 controls production of 1,2-diacyl-sn-glycerol [PMID 1333955, 1644792, 2550068, 2841328, 7890667, 8407970 and 12 more]; 1D-myo-inositol 1,4,5-trisphosphate(6-) [PMID 1333955, 1644792, 2167438, 2550068, 2841328, 7607669 and 28 more].
- PLCD4 controls production of 1,2-diacyl-sn-glycerol [PMID 15037625, 15140260]; 1D-myo-inositol 1,4,5-trisphosphate(6-) [PMID 1644792, 2167438, 7607669, 7612006, 7633416, 7789993 and 17 more].
- PLCG2 controls production of 1,2-diacyl-sn-glycerol [PMID 1333955, 1374290, 1376928, 1599430, 1644792, 1705565 and 21 more]; 1D-myo-inositol 1,4,5-trisphosphate(6-) [PMID 1333955, 1374290, 1376928, 1599430, 1644792, 1705565 and 41 more].
- PLD1 controls production of choline [PMID 1637333, 2123453, 7876145, 8530346, 9140189, 9582313 and 17 more]; 1,2-diacyl-sn-glycerol 3-phosphate [PMID 20359546].
- PLD2 controls production of choline [PMID 1384468, 1637333, 2123453, 7876145, 8530346, 9140189 and 17 more]; 1,2-diacyl-sn-glycerol 3-phosphate.
- Each of PLD3, PLD4 controls production of choline [PMID 8530346, 9140189, 9761774, 9973503, 10224668, 15294978 and 1 more]; 1,2-diacyl-sn-glycerol 3-phosphate.
- PLD6 controls production of choline [PMID 8530346, 9140189, 9761774]; 1,2-diacyl-sn-glycerol 3-phosphate.